myl7 (ZFIN:ZDB-GENE-991019-3)
GO-CAM causal activity model. Organism: Danio rerio.

Annotated activities:
- myl7 acts causally upstream of or within cardiac muscle tissue development [mutant phenotype: PMID 18343897]
- myl7 acts causally upstream of or within positive regulation of heart contraction [mutant phenotype: PMID 16809551]
- myl7 acts causally upstream of or within ventricular cardiac myofibril assembly [mutant phenotype: PMID 16809551]
- myl7 acts causally upstream of or within cardiac muscle cell proliferation [mutant phenotype: PMID 23650201]
- myl7 acts causally upstream of or within atrial cardiac myofibril assembly [mutant phenotype: PMID 16809551]
- myl7 acts causally upstream of or within sarcomere organization [mutant phenotype: PMID 18343897]
- myl7 acts causally upstream of or within heart contraction [mutant phenotype: PMID 18343897]
- myl7 acts causally upstream of or within ventricular cardiac muscle cell development [mutant phenotype: PMID 18343897]